PITPNB (Phosphatidylinositol transfer protein beta isoform, P48739), Homo sapiens
============================================================

Lipid metabolism enzyme curated in SwissLipids (SLP:000000416). Curated reactions: 2.

1. 1,2-diacyl-sn-glycero-3-phospho-1D-myo-inositol => 1,2-diacyl-sn-glycero-3-phospho-1D-myo-inositol (RHEA:38692)
2. 1,2-diacyl-sn-glycero-3-phosphocholine => 1,2-diacyl-sn-glycero-3-phosphocholine (RHEA:38572)